Organism: Homo sapiens

Receptors in cell-cell communication lists:
SLC29A1 (Equilibrative nucleoside transporter 1): listed by MEBOCOST; metabolite transporter
SLC29A2 (Equilibrative nucleoside transporter 2): listed by MEBOCOST; metabolite transporter

Ligand: Uridine